# Polyketides

SwissLipids class SLM:000782283.
Parent class: Lipid
ChEBI: CHEBI:26188
Lipid structures in the class: 2